Specification of primordial germ cells

Organism: Homo sapiens
Source: Reactome R-HSA-9827857; GO: germ cell development (GO:0007281)

Parent pathway: Reproduction

Primordial germ cells (PGCs), the progenitors of female gametes (oocytes) and male gametes (sperm), are specified and segregated from somatic cells early during mammalian development. In the mouse embryo, precursors of PGCs are present in the proximal epiblast adjacent to the extraembryonic ectoderm before gastrulation (E6.0, pre-streak stage) and PGCs, marked by high alkaline phosphatase activity (Ginsburg et al. 1990), are translocated to the extraembryonic mesoderm at the base of the developing allantois during gastrulation (Lawson and Hage 1994). Subsequently, PGCs are regionalised in the epithelium of the embryonic gut and migrate via the dorsal mesentery of the embryonic gut to the genital ridge. The post-migratory PGCs differentiate into oogonia and spermatogonia in the fetal gonad. In mouse embryos, PGCs are induced by Bmp4 emanating from extraembryonic ectoderm and Wnt3 from the visceral endoderm (reviewed in Bleckwehl and Rada Iglesias 2019). Less is known about the developmental origin of human PGCs and the sources of inducing signaling factors. In the non human primate (Cynomolgus monkey), PGCs are first observed in the amniotic epithelium of the amniotic sac of the pre-gastrulation embryo and remain in the early amnion for an extended period (6 days) (Sasaki et al. 2016). BMP4 is expressed in the amnion and WNT3A is expressed in the cytotrophoblast (Sasaki et al. 2016).
Ex vivo and in vitro studies have been performed to elucidate the specification of human PGCs (reviewed in Hancock et al. 2021). Putative PGCs, identified by immunofluorescence of PGC markers, are induced in ex vivo culture of early blastocysts (E6 days post fertilization, dpf) (Chen et al. 2019, Popovic et al. 2019) and in vitro differentiation of embryonic stem cells (ESCs) or induced pluripotent stem cells (iPSCs) in the presence of BMP4 (Irie et al. 2015, Sasaki et al. 2015, Tang et al. 2015, Chen et al. 2017, Kojima et al. 2017). In both mouse embryos and cultured human cells, competence of the epiblast-like cells to form PGCs in response to BMP4 signals is transient during development, where, in the absence of BMP4, the epiblast-like cells acquire the mesendoderm cell fate (Tang et al. 2015).
For the induction of PGC-like cells from human pluripotent stem cells, the gene network activity that specifies human PGCs is different from that of mouse PGCs. Notably, SOX17, but not Prdm14, is a key factor for the specification of human PGCs. In human PGC precursors, Eomesodermin (EOMES) activates expression of SOX17, the most upstream factor in PGC specification. Similar molecular events are observed in the early PGCs isolated from human embryos and cynomolgus monkeys (Tyser et al. 2021). BMP4 signaling initiates the expression of TFAP2C and SOX17, that in turns initiates expression of PRDM1 (Tang et al. 2015, Kojima et al. 2017, Tang et al. 2022). Together these three key factors, SOX17, TFAP2C, and PRDM1, specify PGCs, activate the PGC program, and repress somatic cell programs, with SOX17 acting as an activator and PRDM1 as a repressor (Tang et al. 2015, Sasaki et al. 2015). Genes activated in PGCs include the pluripotency-related factors POU5F1 (OCT4) and NANOG (but not SOX2), the DNA demethylation factor TET2, and the regulators of cell migration PDPN and CXCR4 (Irie et al. 2015, Sasaki et al. 2015, Chen et al. 2018, Mishra et al. 2021, Tang et al. 2022). PRDM1 represses genes involved in DNA methylation leading to a genome wide DNA demethylation in human PGCs around week 10-11 of development (Guo et al. 2015). In mouse embryonal carcinoma cells, Prdm1 (Blimp1) binds and represses expression of the de novo DNA methylase Dnmt3b and Uhrf1, which interacts with the DNA methylase Dnmt1 (Magnusdottir et al. 2013). PRDM1 in human PGCs similarly represses expression of DNMT3B, DNMT1, and UHRF1 through yet uncharacterized mechanisms (Tang et al. 2015).
PMID: 33470497, 7835158, 29091993, 26046444, 28985527, 31155364, 26046443, 25543152, 30590035, 31875561, 31233905, 2133553, 33722957, 27720607, 28278531, 31211841, 27573372, 35411086, 34789876, 34847550, 26189426

Steps in order:

Step 1: Expression of SOX17 in primordial germ cells
WNT signaling activates expression of Eomesodermin (EOMES), which in turn activates expression of SOX17 in precursors of primordial germ cells (PGCs), possibly by binding the SOX17 gene (Chen et al. 2017, Kojima et al. 2017). BMP4 signaling, required for specification of PGCs, enhances expression of SOX17 in precursors of PGCs (Kojima et al. 2017). SOX17 is a critical factor for the differentiation of both PGCs and endoderm and it appears to act combinatorially with other factors to generate either PGCs or endoderm. PRDM1 represses genes expressed in endoderm and hence facilitates the formation of PGCs (Irie et al. 2015).
Inputs: SOX17 gene
Outputs: SOX17
Compartment: nucleoplasm
Positive regulators: BMP4 dimer [extracellular region] | EOMES
Where:
  BMP4 dimer = complex of 2 BMP4
PMID: 25543152, 29091993, 28985527, 26189426
Leads to: step 14, step 6, step 2, step 10, step 12, step 8, step 18, step 4, step 16

Step 2: SOX17 and TFAP2C bind the TFAP2C gene
Expression of transcription factor AP-2 gamma (TFAP2C) is initially activated by BMP4 signaling (Kojima et al. 2017) and expression of SOX17 is initially activated by WNT signaling acting via Eomesoderm (EOMES) (Chen et al. 2017, Kojima et al. 2017). After the initial activations, SOX17 and TFAP2C together bind a large number of genetic loci including TFAP2C itself (Tang et al. 2022). SOX17 and TFAP2C maintain expression of TFAP2C during subsequent differentiation of PGCs (Tang et al. 2022)
Inputs: TFAP2C + TFAP2C gene + SOX17
Outputs: SOX17:TFAP2C:TFAP2C gene
Compartment: nucleoplasm
Where:
  SOX17:TFAP2C:TFAP2C gene = complex of TFAP2C, TFAP2C gene, SOX17
PMID: 29091993, 28985527, 35411086
Leads to: step 3

Step 3: Expression of TFAP2C in primordial germ cells
BMP4 signaling initiates expression of transcription factor AP-2 gamma (TFAP2C) (Irie et al. 2015, Sasaki et al. 2015, Fang et al. 2020, Tang et al. 2022) independently of SOX17 (Kojima et al. 2017) in human primordial germ cells (PGCs) differentiated in vitro. BMP signaling activates phosphorylation of SMAD1, SMAD5, and SMAD8, but whether any of these SMADs bind the TFAP2C promoter is not known. SOX17 and TFAP2C maintain expression of TFAP2C in differentiating PGCs (Kojima et al. 2017, Tang et al. 2022).
Inputs: TFAP2C gene
Outputs: TFAP2C
Compartment: nucleoplasm
Positive regulators: BMP4 dimer [extracellular region] | SOX17:TFAP2C:TFAP2C gene
PMID: 32127035, 25543152, 28985527, 35411086, 26189426
Leads to: step 6, step 2, step 10, step 12, step 8, step 4

Step 4: SOX17 and TFAP2C bind the PRDM1 gene
SOX17 and TFAP2C bind the promoter of the PR domain-containing zinc finger protein 1 gene (PRDM1, also called BLIMP1) and activate expression of PRDM1 in PGCs in vitro (Kojima et al. 2015, Tang et al. 2022). PRDM1 generally acts as a repressor of transcription.
Inputs: TFAP2C + SOX17 + PRDM1 gene
Outputs: SOX17:TFAP2C:PRDM1 gene
Compartment: nucleoplasm
Where:
  SOX17:TFAP2C:PRDM1 gene = complex of TFAP2C, SOX17, PRDM1 gene
PMID: 28985527, 35411086
Leads to: step 5

Step 5: Expression of PRDM1 in primordial germ cells
PR domain zinc finger protein 1 (PRDM1, also called BLIMP1) is expressed during specification of human PGCs in vitro (Irie et al. 2015, Sasaki et al. 2015, Kojima et al. 2017, Fang et al. 2020, Kojima et al. 2021, Tang et al. 2022). Expression of SOX17 precedes expression of PRDM1 (Irie et al. 2015). TFAP2C also acts upstream of PRDM1, unlike the case in mice (Kojima et al. 2017). SOX17 and TFAP2C bind the PRDM1 gene and activate expression during specification of PGCs in vitro (Kojima et al. 2017, Tang et al. 2022). PRDM1 functions primarily as a transcription repressor to repress somatically expressed genes (Irie et al. 2015, Sasaki et al. 2015, Tang et al. 2022).
Inputs: PRDM1 gene
Outputs: PRDM1
Compartment: nucleoplasm
Positive regulators: SOX17:TFAP2C:PRDM1 gene
PMID: 32127035, 25543152, 33608411, 28985527, 35411086, 26189426
Leads to: step 6

Step 6: SOX17, TFAP2C, and PRDM1 (BLIMP1) bind the NANOS3 gene
SOX17, TFAP2C, and PRDM1 (also called BLIMP1) are expressed during initial differentiation of human primordial germ cells in vitro, bind upstream of the transcription start site of the NANOS3 gene, and activate expression of NANOS3 (Tang et al. 2022). TFAP2C and PRDM1 also bind near the last exon of the NANOS3 gene (Tang et al. 2022). In mice, Nanos3 encodes an RNA-binding protein the function of which is required for migration of germ cells to the genital ridge (Tsuda et al. 2003).
Inputs: TFAP2C + NANOS3 gene + SOX17 + PRDM1
Outputs: SOX17:TFAP2C:PRDM1:NANOS3 gene
Compartment: nucleoplasm
Where:
  SOX17:TFAP2C:PRDM1:NANOS3 gene = complex of TFAP2C, NANOS3 gene, SOX17, PRDM1
PMID: 12947200, 35411086
Leads to: step 7

Step 7: Expression of NANOS3 in primordial germ cells
NANOS3, an RNA binding protein, is expressed during differentiation of primordial germ cells (PGCs) in vitro (Irie et al. 2015, Fang et al. 2020, Tang et al. 2022). Expression of NANOS3 coincides with expression of NANOG, POU5F1 (OCT4), and TFAP2C (Irie et al. 2015). SOX17 (Irie et al. 2015, Kojima et al. 2021, Tang et al. 2022), TFAP2C (Kojima et al. 2021, Tang et al. 2022), and PRDM1 (Tang et al. 2022, Irie et al. 2022) directly activate expression of NANOS3 in PGCs differentiated in vitro. SOX17 is required to maintain expression of NANOS3 (Kojima et al. 2017). Reduced expression of NANOS3 in human embryonic stem cells is associated with fewer numbers of germ cells and reduced expression of germline genes during differentiation in vitro (Julaton et al. 2011). In mice, Nanos3 is required for migration of germ cells to the genital ridge (Tsuda et al. 2003).
Inputs: NANOS3 gene
Outputs: NANOS3
Compartment: nucleoplasm
Positive regulators: SOX17:TFAP2C:PRDM1:NANOS3 gene
PMID: 32127035, 25543152, 33608411, 12947200, 28985527, 35411086

Step 8: SOX17 and TFAP2C bind the CBFA2T2 gene
SOX17 and TFAP2C bind the gene encoding CBFA2T2 (also called MTGR1) during differentiation of human primordial germ cells from embryonic stem cells in vitro (Tang et al. 2022). In mice Cbfa2t2 is a transcriptional co-repressor that interacts with Oct4 and Prdm14 to regulate pluripotency and germ line differentiation (Nady et al. 2015, Tu et al. 2016).
Inputs: TFAP2C + CBFA2T2 gene + SOX17
Outputs: SOX17:TFAP2C:CBFA2T2 gene
Compartment: nucleoplasm
Where:
  SOX17:TFAP2C:CBFA2T2 gene = complex of TFAP2C, CBFA2T2 gene, SOX17
PMID: 26523391, 27281218, 35411086
Leads to: step 9

Step 9: Expression of CBFA2T2 in primordial germ cells
During differentiation of human primordial germ cells from embryonic stem cells in vitro, SOX17 and TFAP2C bind and activate transcription of the CBFA2T2 gene (Tang et al. 2022). In mice, Cbfa2t2 encodes a corepressor that interacts with Pou5f1 (Oct4) and Prdm1 and is required for differentiation of germ cells (Nady et al. 2015, Tu et al. .2016).
Inputs: CBFA2T2 gene
Outputs: CBFA2T2
Compartment: nucleoplasm
Positive regulators: SOX17:TFAP2C:CBFA2T2 gene
PMID: 26523391, 27281218, 35411086

Step 10: SOX17 and TFAP2C bind the NANOG gene
SOX17 and TFAP2C binds enhancers upstream of the transcription start site of the NANOG gene (Tang et al. 2022). Both SOX17 and TFAP2C activate expression of NANOG (Tang et al. 2022).
Inputs: TFAP2C + NANOG gene + SOX17
Outputs: SOX17:TFAP2C:NANOG gene
Compartment: nucleoplasm
Where:
  SOX17:TFAP2C:NANOG gene = complex of TFAP2C, NANOG gene, SOX17
PMID: 35411086
Leads to: step 11

Step 11: Expression of NANOG in primordial germ cells
The pluripotency-related factor NANOG (Mitsui et al. 2003) is expressed in human primordial germ cells differentiated in vitro (Irie et al. 2015, Tang et al. 2022). SOX17 and TFAP2C bind enhancers upstream of the NANOG transcription start site and activate NANOG expression (Irie et al. 2015, Tang et al. 2022). PRDM1 may (Irie et al. 2015) or may not (Sasaki et al. 2015) enhance expression of NANOG.
Inputs: NANOG gene
Outputs: NANOG
Compartment: nucleoplasm
Positive regulators: SOX17:TFAP2C:NANOG gene
PMID: 25543152, 12787504, 35411086, 26189426

Step 12: SOX17 and TFAP2C bind the POU5F1 (OCT4) gene
SOX17 and TFAP2C bind enhancers upstream of the transcription start site of the POU5F1 (OCT4) gene (Tang et al. 2022). Additionally, TFAP2C binds an enhancer within the first intron of the POU5F1 gene (Chen et al. 2018). Deletion of the intronic enhancer reduced expression of POU5F1 in primordial germ cells differentiated in vitro (Chen et al. 2018).
Inputs: TFAP2C + OCT4 gene (POU5F1) + SOX17
Outputs: SOX17:TFAP2C:POU5F1 gene
Compartment: nucleoplasm
Where:
  SOX17:TFAP2C:POU5F1 gene = complex of TFAP2C, OCT4 gene (POU5F1), SOX17
PMID: 30590035, 35411086
Leads to: step 13

Step 13: Expression of POU5F1 (OCT4) in primordial germ cells
The pluripotency factor POU5F1 (OCT4) (Nichols et al. 1998) is expressed in human primordial germ cells differentiated in vitro (Irie et al. 2015, Sasaki et al. 2015, Chen et al. 2018, Fang et al. 2020, Tang et al. 2022). During differentiation of primordial germ cells, SOX17 and TFAP2C bind enhancers of the POU5F1 gene and activate its transcription (Tang et al. 2022, Chen et al. 2018). Absence of SOX17 leads to total loss of POU5F1 expression in embryoids (Irie et al. 2015). PRDM1 may (Irie et al. 2015) or may not (Sasaki et al. 2015) enhance expression of POU5F1. POU5F1 acts with PRDM1 and PAX5 to activate expression of germline genes and repress gene expression in somatic cell lineages (Fang et al. 2020).
Inputs: OCT4 gene (POU5F1)
Outputs: POU5F1
Compartment: nucleoplasm
Positive regulators: SOX17:TFAP2C:POU5F1 gene
PMID: 32127035, 30590035, 25543152, 29713018, 9814708, 35411086, 26189426

Step 14: SOX17 binds the PDPN gene
SOX17 binds the gene encoding Podoplanin (PDPN) and activates its expression during the differentiation of human primordial germ cells (PGCs) from embryonic stem cells in vitro (Tang et al. 2022). PDPN protein, expressed in the plasma membrane, mediates cell adhesion and migration (reviewed in Dang et al. 2014).
Inputs: PDPN gene + SOX17
Outputs: SOX17:PDPN gene
Compartment: nucleoplasm
Where:
  SOX17:PDPN gene = complex of PDPN gene, SOX17
PMID: 25142945, 35411086
Leads to: step 15

Step 15: Expression of PDPN in primordial germ cells
Podoplanin (PDPN) is expressed in human primordial germ cells (PGCs) differentiated from embryonic stem cells in vitro (Sasaki et al. 2015, Mishra et al. 2021, Tang et al. 2022). SOX17 directly activates expression of PDPN (Tang et al. 2022). PDPN protein is located on the plasma membrane and mediates cell migration and adhesion (reviewed in Dang et al. 2014). PDPN is expressed in the migratory primordial germ cells (Mishra et al. 2021).
Inputs: PDPN gene [nucleoplasm]
Outputs: PDPN [plasma membrane]
Positive regulators: SOX17:PDPN gene [nucleoplasm] (active unit: SOX17)
PMID: 33470497, 34065661, 25142945, 35411086, 26189426

Step 16: SOX17 binds the TET2 gene
SOX17 binds the TET2 gene and activates its expression during differentiation of human primordial germ cells from embryonic stem cells in vitro (Tang et al. 2022). TET2 encodes a methylcytosine dioxygenese that converts 5-methylcytidine in DNA to 5-hydroxymethylcytidine (inferred from the mouse homolog in Ito et al. 2010).
Inputs: TET2 gene + SOX17
Outputs: SOX17:TET2 gene
Compartment: nucleoplasm
Where:
  SOX17:TET2 gene = complex of TET2 gene, SOX17
PMID: 20639862, 35411086
Leads to: step 17

Step 17: Expression of TET2 in primordial germ cells
The methylcytosine dioxygenase TET2 is expressed during differentiation of primordial germ cells (PGCs) from embryonic stems cells in vitro (Irie et al. 2015, Tang et al. 2022). SOX17 activates expression of TET2 (Irie et al. 2015, Tang et al. 2022). TET2 encodes a methylcytosine dioxygenase which converts 5-methylcytidine in DNA into 5-hydroxymethylcytidine and regulates DNA methylation (inferred from the mouse homolog in Ito et al. 2010).
Inputs: TET2 gene
Outputs: TET2
Compartment: nucleoplasm
Positive regulators: SOX17:TET2 gene (active unit: SOX17)
PMID: 25543152, 20639862, 35411086

Step 18: SOX17 binds the CXCR4 gene
In human primordial germ cells (PGCs) differentiated from embryonic stem cells in vitro, SOX17 binds and activates the gene encoding CXCR4, the receptor for the chemokine CXCL12 (Tang et al. 2022). In mouse embryos (Ara et al. 2003, Molyneaux et al. 2003) and zebrafish embryos (Doitsidou et al. 2002), Cxcr4 on PGCs interacts with its ligand, Cxcl12 which is secreted by somatopleur mesenchyme and genital ridges, and guides the migration of PGCs.
Inputs: CXCR4 gene + SOX17
Outputs: SOX17:CXCR4 gene
Compartment: nucleoplasm
Where:
  SOX17:CXCR4 gene = complex of CXCR4 gene, SOX17
PMID: 12900445, 12464177, 12684531, 35411086
Leads to: step 19

Step 19: Expression of CXCR4 in primordial germ cells
Human PGCs express CXCR4 on their cell membranes (Mishra et al. 2021, Tang et al. 2022). In human PGCs differentiated in vitro, SOX17 directly activates expression of CXCR4 (Tang et al. 2022). In mouse embryos (Ara et al. 2003, Molyneaux et al. 2003) and zebrafish embryos (Doitsidou et al. 2002), Cxcr4 on PGCs interacts with its ligand, Cxcl12 which is secreted by somatopleur mesenchyme and genital ridges, and guides the migration of PGCs.
Inputs: CXCR4 gene [nucleoplasm]
Outputs: CXCR4 [plasma membrane]
Positive regulators: SOX17:CXCR4 gene [nucleoplasm] (active unit: SOX17)
PMID: 12900445, 33470497, 12464177, 12684531, 35411086

Genes (12): BMP4, CBFA2T2, CXCR4, EOMES, NANOG, NANOS3, PDPN, POU5F1, PRDM1, SOX17, TET2, TFAP2C